Simple scheme for the biosynthetic pathway of betalains (adapted from )
Betalains in Some Species of the Amaranthaceae Family: A Review. Maria Graça Miguel. Antioxidants (Basel). 2018 Apr;7(4):53. PMC5946119, F4

Simple scheme for the biosynthetic pathway of betalains (adapted from []).
